AKT1
Type: protein
Organism: Homo sapiens
Identifier: P31749
Protein name: RAC-alpha serine/threonine-protein kinase

Curated causal relations that act on it:
- FLT3 (Receptor-type tyrosine-protein kinase FLT3) up-regulates the activity of AKT1 (indirect).
  Evidence (PMID 16266983; Homo sapiens): We show that the presence of Flt3-ITD constitutively activates Akt (PKB), a key serine-threonine kinase within the phosphatidylinositol 3-kinase pathway.
- GFs (stimulus) up-regulates the activity of AKT1 (indirect).
  Evidence (PMID 23300340; Homo sapiens): Akt normally resides in the cytosol under serum-starved conditions, but translocates to the plasma membrane where it is subsequently phosphorylated and activated in response to growth factor treatment. Phosphorylation of Akt at Thr308 by phosphoinositide-dependent kinase-1 (PDK1) and at Ser473 by mammalian target of rapamycin (mTOR) complex 2 (mTORC2) is required for full Akt activation
- IGF1R (Insulin-like growth factor 1 receptor) up-regulates the activity of AKT1 (indirect).
  Evidence (PMID 11715022; Mus musculus): We show that IGF-1 unexpectedly acts via Akt to antagonize calcineurin signalling during myotube hypertrophy.
- IL5 (Interleukin-5) up-regulates AKT1 (indirect).
  Evidence (PMID 21106848; Homo sapiens): It has been reported that IL-5 family members and selected chemotactic factors can activate the PI3K-Akt pathway in human blood eosinophils
- INS (Insulin) up-regulates AKT1 (indirect).
  Evidence (PMID 12530968; Mus musculus): The forkhead transcription factor foxo1 is regulated by insulin via akt-dependent phosphorylation and nuclear exclusion.
- PDGFRA (Platelet-derived growth factor receptor alpha) up-regulates AKT1 (indirect).
  Evidence (PMID 24743741; Homo sapiens): To further investigate the signaling pathway through which PDGFRα promotes the proliferation of PDGFRα+ cells, we used inhibitors of PI3K-Akt and Ras-MAPK pathways, which are known to be downstream signaling pathways of PDGFRα
- PI3K (complex: PIK3R1, PIK3CA) up-regulates the activity of AKT1 (indirect).
  Evidence (PMID 12167717; Homo sapiens, breast cancer cell): PKB induction requires phosphorylation of two critical residues, threonine 308 in the activation loop and serine 473 near the carboxyl terminus. Membrane localization of PKB was found to be a primary determinant of serine 473 phosphorylation. PI3K activity was equally important for promoting phosphorylation of serine 473,
  Evidence (PMID 9346240; Homo sapiens, neuron): Growth factors can promote cell survival by activating the phosphatidylinositide-3'-OH kinase and its downstream target, the serine-threonine kinase Akt
  Evidence (PMID 19573809; Homo sapiens, breast cancer cell): However, here we show through phosphoprotein profiling and functional genomic studies that many PIK3CA mutant cancer cell lines and human breast tumors exhibit only minimal AKT activation and a diminished reliance on AKT for anchorage-independent growth
  Evidence (PMID 16293724; Homo sapiens, colonic cancer cell): We show that PGE2 stimulates colon cancer cell growth through its heterotrimeric guanine nucleotide-binding protein;G protein)-coupled receptor, EP2, by a signaling route that involves the activation of phosphoinositide 3-kinase and the protein kinase Akt
- PIK3C3 (Phosphatidylinositol 3-kinase catalytic subunit type 3) up-regulates AKT1 (indirect).
  Evidence (PMID 10698680; Homo sapiens): Pkb is activated through recruitment to cellular membranes by pi3k lipid products and phosphorylation by 3h-phosphoinositide-dependent kinase-1 (pdk1)
- PIK3CA (Phosphatidylinositol 4,5-bisphosphate 3-kinase catalytic subunit alpha isoform) up-regulates the activity of AKT1 (indirect).
  Evidence (PMID 9346240; Homo sapiens, neuron): Growth factors can promote cell survival by activating the phosphatidylinositide-3'-OH kinase and its downstream target, the serine-threonine kinase Akt
  Evidence (PMID 12167717; Homo sapiens, breast cancer cell): PKB induction requires phosphorylation of two critical residues, threonine 308 in the activation loop and serine 473 near the carboxyl terminus. Membrane localization of PKB was found to be a primary determinant of serine 473 phosphorylation. PI3K activity was equally important for promoting phosphorylation of serine 473,
  Evidence (PMID 16293724; Homo sapiens, colonic cancer cell): We show that PGE2 stimulates colon cancer cell growth through its heterotrimeric guanine nucleotide-binding protein;G protein)-coupled receptor, EP2, by a signaling route that involves the activation of phosphoinositide 3-kinase and the protein kinase Akt
  Evidence (PMID 19573809; Homo sapiens, breast cancer cell): However, here we show through phosphoprotein profiling and functional genomic studies that many PIK3CA mutant cancer cell lines and human breast tumors exhibit only minimal AKT activation and a diminished reliance on AKT for anchorage-independent growth
- SHH (Sonic hedgehog protein) up-regulates AKT1 (indirect).
  Evidence (PMID 17688959; Homo sapiens, myoblast, satellite cell, muscle): Most importantly, we report that shh induces mapk/erk and phosphoinositide 3-kinase (pi3k)-dependent akt phosphorylation and that activation of both signaling pathways is essential for shh's signaling in muscle cells. However, the effect of shh on akt phosphorylation is more robust than that on mapk/erk, and data suggest that shh influences these pathways in a manner similar to igf-i.
- TNF (Tumor necrosis factor) up-regulates AKT1 (indirect).
  Evidence (PMID 11287630; Homo sapiens): Tumor necrosis factor (tnf) inhibited insulin-promoted tyrosine phosphorylation of irs-1 and activated the akt/protein kinase b serine-threonine kinase, a downstream target for phosphatidylinositol 3-kinase
- sirolimus (chemical) up-regulates AKT1 (indirect).
  Evidence (PMID 16452206; Homo sapiens): We now show that mtor inhibition induces insulin receptor substrate-1 expression and abrogates feedback the pathway, resulting in akt activation both in cancer cell lines and in patient tumors treated with the rapamycin derivative, rad001.
- ID1 (DNA-binding protein inhibitor ID-1) up-regulates AKT1 by binding.
  Evidence (PMID 26084673; Homo sapiens, Kasumi-1 cell): We have determined that Id1 physically interacts with AKT1, through its C-terminal region, and promotes AKT1 phosphorylation;
- MTCP1 (Protein p13 MTCP-1) up-regulates AKT1 by binding.
  Evidence (PMID 10983986; Homo sapiens, T-lymphocyte, leukemia cell): Full-length tcl1 and its isoforms bind to akt / in in vitro kinase assays using gsk-3_ as a substrate, we found that the presence of any of the tcl1 family proteins (tcl1, mtcp1, or tcl1b) as gst fusion proteins significantly enhanced akt-induced gsk-3_ phosphorylation
- TCL1A (T-cell leukemia/lymphoma protein 1A) up-regulates AKT1 by binding.
  Evidence (PMID 10983986; Homo sapiens, T-lymphocyte, leukemia cell): Full-length tcl1 and its isoforms bind to akt / in in vitro kinase assays using gsk-3_ as a substrate, we found that the presence of any of the tcl1 family proteins (tcl1, mtcp1, or tcl1b) as gst fusion proteins significantly enhanced akt-induced gsk-3_ phosphorylation
- TCL1B (T-cell leukemia/lymphoma protein 1B) up-regulates AKT1 by binding.
  Evidence (PMID 10983986; Homo sapiens, T-lymphocyte, leukemia cell): In vivo, tcl1 forms trimers, which associate with akt. Tcl1 facilitates the oligomerization and activation of akt. Our data show that tcl1 is a novel akt kinase coactivator, which promotes akt-induced cell survival and proliferation.
- phosphatidylinositol bisphosphate (small molecule) up-regulates the activity of AKT1 by chemical activation.
  Evidence (PMID 18249092; Homo sapiens): Furthermore, overall PKB activity, primarily consisting of cytosolic enzyme, was dependent upon levels of PI(3,4)P2, while only membrane-associated PKB activity was dependent upon PI(3,4,5)P3 levels. We conclude that PI(3,4,5)P3 and PI(3,4)P2 have distinct roles in determining PKB phosphorylation and activity. Thus, when investigating PI3K-PKB pathways, the importance of both lipids must be considered
- prostaglandin E2 (small molecule) up-regulates AKT1 by chemical activation.
  Evidence (PMID 16293724; Homo sapiens): Pge2 also stimulated akt activity in a pi3k-dependent manner.
- SIRT1 (NAD-dependent protein deacetylase sirtuin-1) up-regulates the activity of AKT1 by deacetylation at Lys14 (VKEGWLHkRGEYIKT).
  Evidence (PMID 21775285; Mus musculus, heart): We show that Akt and PDK1 are acetylated at lysine residues in their pleckstrin homology domains, which mediate PIP(3) binding. Acetylation blocked binding of Akt and PDK1 to PIP(3), thereby preventing membrane localization and phosphorylation of Akt. Deacetylation by SIRT1 enhanced binding of Akt and PDK1 to PIP(3) and promoted their activation.
- AKT1 (RAC-alpha serine/threonine-protein kinase) up-regulates the activity of AKT1 by phosphorylation at Ser246 (LSRERVFsEDRARFY), Thr72 (TERPRPNtFIIRCLQ).
  Evidence (PMID 16549426; in vitro): Autophosphorylation of Akt on Thr-72 and Ser-246 appeared to require prior phosphorylation of Akt on Thr-308 and Ser-473. Compared with wild-type Akt, Akt/T72A/S246A mutant exhibited markedly reduced basal Akt kinase activity and response to cellular stimulation by insulin-like growth factor-1, and also conferred less cellular resistance to doxorubicin-induced apoptosis.
- CAMKK1 (Calcium/calmodulin-dependent protein kinase kinase 1) up-regulates the activity of AKT1 by phosphorylation at Thr308 (KDGATMKtFCGTPEY).
  Evidence (PMID 10833263): Protein kinase B (PKB) was recently reported to be activated on the phosphorylation of Thr(308) by Ca(2+)/calmodulin-dependent protein kinase kinase alpha (CaM-kinase kinase alpha), suggesting that PKB was regulated through not only the phosphoinositide 3-kinase pathway but also the Ca(2+)/calmodulin protein kinase pathway.
- CSNK2A1 (Casein kinase II subunit alpha) up-regulates AKT1 by phosphorylation at Ser129 (SGSPSDNsGAEEMEV).
  Evidence (PMID 21735093; Homo sapiens, HEK-293 cell): CK2 hyperactivates AKT by phosphorylation at Ser129
  Evidence (PMID 15818404; Homo sapiens): Akt/pkb ser129 is phosphorylated by ck2 in vitro and in vivo;(4) such a phosphorylation of activated akt/pkb correlates with a further increase in catalytic activity.
- CyclinA2/CDK2 (complex: CCNA2, CDK2) up-regulates the activity of AKT1 by phosphorylation at Ser477 (PQFSYSAsGTA), Thr479 (FSYSASGtA).
  Evidence (PMID 24670654; Homo sapiens, MCF-7 cell): Phosphorylation of S477 and T479 at the Akt extreme carboxy terminus by cyclin-dependent kinase 2 (Cdk2)/cyclin A or mTORC2, under distinct physiological conditions, promotes Akt activation through facilitating, or functionally compensating for, S473 phosphorylation
- ILK (Scaffold protein ILK) up-regulates the activity of AKT1 by phosphorylation at Ser473 (RPHFPQFsYSASGTA).
  Evidence (PMID 11313365; in vitro): ILK Phosphorylates PKB/Akt on Serine 473 To become fully activated, PKB/Akt requires phosphorylation at two sites, threonine 308 and serine 473, in a phosphatidylinositol (PI) 3-kinase-dependent manner.
- ILK (Scaffold protein ILK) up-regulates AKT1 by phosphorylation at Ser473 (RPHFPQFsYSASGTA).
  Evidence (PMID 9736715; Homo sapiens): Ilk can phosphorylate pkb-akt on serine-473, whereas kinase-deficient ilk severely inhibits endogenous phosphorylation of pkb-akt on serine-473, demonstrating that ilk is involved in agonist stimulated, pi(3)k-dependent, pkb-akt activation.
- LRRK2 (Leucine-rich repeat serine/threonine-protein kinase 2) up-regulates AKT1 by phosphorylation at Ser473 (RPHFPQFsYSASGTA).
  Evidence (PMID 24916379; Homo sapiens, neuron): Expression of wild-type LRRK2 promoted neuronal survival against apoptosis through activation of the downstream effector, Akt by phosphorylation of Ser473. Phosphorylated Akt in turn inhibited FOXO 1 signaling
  Evidence (PMID 21658387; Homo sapiens, neuron): A knockdown experiment using intact cells also demonstrated LRRK2-mediated phosphorylation of Akt1 (Ser473), suggesting that Akt1 is a convincing candidate for the physiological substrate of LRRK2.
- MAPK4 (Mitogen-activated protein kinase 4) up-regulates the activity of AKT1 by phosphorylation at Thr308 (KDGATMKtFCGTPEY).
  Evidence (PMID 30688659; Homo sapiens, HCT-116 cell): Mechanistically, MAPK4 directly bound and activated AKT by phosphorylation of the activation loop at threonine 308.
- MAPK8 (Mitogen-activated protein kinase 8) up-regulates the activity of AKT1 by phosphorylation at Thr450 (TAQMITItPPDQDDS).
  Evidence (PMID 16306447; Rattus norvegicus, cardiomyocyte cell line): We report that JNKs are necessary for the reactivation of Akt after ischemic injury. We identified Thr450 of Akt as a residue that is phosphorylated by JNKs, and the phosphorylation status of Thr450 regulates reactivation of Akt after hypoxia, apparently by priming Akt for subsequent phosphorylation by 3-phosphoinositide-dependent protein kinase.
- MTOR (Serine/threonine-protein kinase mTOR) up-regulates the activity of AKT1 by phosphorylation at Ser473 (RPHFPQFsYSASGTA); acting in mTORC2.
  Evidence (PMID 21157483; Homo sapiens): Mammalian TOR complex 1 (mTORC1) and mTORC2 exert their actions by regulating other important kinases, such as S6 kinase (S6K) and Akt.Recent findings have revealed novel important roles for mTORC2 in the phosphorylation of AGC kinase family members. mTORC2 phosphorylates and activates Akt, SGK, and PKC, which regulate cell survival, cell cycle progression and anabolism
  Evidence (PMID 21592956; Homo sapiens, blood platelet): Protein kinase B (PKB, Akt) is a Ser/Thr kinase involved in the regulation of cell survival, proliferation, and metabolism and is activated by dual phosphorylation on Thr(308) in the activation loop and Ser(473) in the hydrophobic motif. It plays a contributory role to platelet function, although little is known about its regulation. In this study, we investigated the role of the mammalian target of rapamycin complex (mTORC)-2 in Akt regulation using the recently identified small molecule ATP competitive mTOR inhibitors PP242 and Torin1.
  Evidence (PMID 15718470; Homo sapiens, HT-29 cell, A-549 cell): The rictor-mtor complex directly phosphorylated akt/pkb on ser473 in vitro and facilitated thr308 phosphorylation by pdk1
- PDK1 ([Pyruvate dehydrogenase (acetyl-transferring)] kinase isozyme 1, mitochondrial) up-regulates the activity of AKT1 by phosphorylation.
  Evidence (PMID 15068796; Homo sapiens): Since both AKT-1, AKT-2, and SGK-1 are phosphorylated by PDK-1 and are themselves capable of phosphorylating DAF-16, their direct contact may reflect a temporary, regulatory interaction. This demonstrates that functional PDK-1 is required to activate AKT-1, AKT-2, and SGK-1 in vivo.
- PDK2 ([Pyruvate dehydrogenase (acetyl-transferring)] kinase isozyme 2, mitochondrial) up-regulates the activity of AKT1 by phosphorylation at Ser473 (RPHFPQFsYSASGTA).
  Evidence (PMID 19951971): PIP3 recruits PDK1 and AKT to the plasma membrane, where PDK1 phosphorylates AKT on Thr308 in the activation loop of the kinase domain. The phosphorylation of AKT on Ser473 by PDK2 acts as a "gain control" for AKT and regulates its degree of activation. The sirolimus-insensitive mTORC2 complex exhibits PDK2 activity
- PDPK1 (3-phosphoinositide-dependent protein kinase 1) up-regulates AKT1 by phosphorylation at Ser473 (RPHFPQFsYSASGTA), Thr308 (KDGATMKtFCGTPEY).
  Evidence (PMID 10226025; Homo sapiens, brain): We have partially purified a kinase from brain extract that phosphorylates Ser473 of PKBalpha in a PtdIns(3,4,5)P3-dependent manner and that is immunoprecipitated with PDK1 antibodies.
  Evidence (PMID 21798082; Homo sapiens): Pip3 acts in turn as a docking site for two kinases, phosphoinositidedependent kinase 1 (pdk1) and akt, and the subsequent phosphorylation of akt at serine 308 by pdk1, leading to akt activation.
  Evidence (PMID 12167717; Homo sapiens): Together, these results suggest a mechanism in which 3' phosphoinositide lipid-dependent translocation of pkb to the plasma membrane promotes serine 473 phosphorylation, which is, in turn, necessary for pdk1-mediated phosphorylation of threonine 308 and, consequentially, full pkb activation.
  Evidence (PMID 10226025; Homo sapiens, brain): Protein kinase b (pkb) is activated by phosphorylation of thr308 and of ser473. Thr308 is phosphorylated by the 3-phosphoinositide-dependent protein kinase-1 (pdk1) but the identity of the kinase that phosphorylates ser473 (provisionally termed pdk2) is unknown.
  Evidence (PMID 12808134; Homo sapiens): Akt1 and akt2 are phosphorylated and activated by the protein kinase pdk1 at thr-308 or thr-309, respectively, in the activation t-loop, and further activation occurs through phosphorylation at ser-473 or ser-474, respectively. In this paper, we demonstrate that this is indeed the case, and report the purification and initial characterization of a 3 phosphoinositide-dependent protein kinase, pdk1, which activates pkb by phosphorylating it at thr308. Akt is directly phosphorylated and activated by pdk1. Akt/pkb activation requires the phosphorylation of thr308 in the activation loop by the phosphoinositide-dependent kinase 1 (pdk1).
- PDPK1 (3-phosphoinositide-dependent protein kinase 1) up-regulates the activity of AKT1 by phosphorylation at Thr308 (KDGATMKtFCGTPEY).
  Evidence (PMID 19951971): PIP3 recruits PDK1 and AKT to the plasma membrane, where PDK1 phosphorylates AKT on Thr308 in the activation loop of the kinase domain.
  Evidence (PMID 15718470; Homo sapiens, HeLa cell): Akt/PKB activation requires the phosphorylation of Thr308 in the activation loop by the phosphoinositide-dependent kinase 1 (PDK1) and Ser473 within the carboxyl-terminal hydrophobic motif by an unknown kinase.
- PDPK2P (Putative 3-phosphoinositide-dependent protein kinase 2) up-regulates AKT1 by phosphorylation.
  Evidence (PMID 15505410; Homo sapiens): Akt to the plasma membrane where it is phosphorylated and activated by phosphoinositide-dependent kinase (pdk) 1 and pdk2.
- PI3K (complex: PIK3R1, PIK3CA) up-regulates the activity of AKT1 by phosphorylation.
  Evidence (PMID 15829723; Homo sapiens, skeletal muscle): IGF-I binding to its receptor activates the kinase activity of the receptor, which then recruits the insulin response substrate-1, causing activation of phosphatidyl-inositol-3 kinase (PI3K) to phosphorylate Akt.
- PRKDC (DNA-dependent protein kinase catalytic subunit) up-regulates the activity of AKT1 by phosphorylation at Ser473 (RPHFPQFsYSASGTA).
  Evidence (PMID 18439899; Homo sapiens, HUVEC cell): DNA-PK phosphorylates HM Ser473 of PKB. However, we also noted similar patterns in T loop Thr308 phosphorylation after _-IR []his function is apparently restricted to the PKBalpha isoform
- PTK6 (Protein-tyrosine kinase 6) up-regulates AKT1 by phosphorylation at Tyr315 (TFCGTPEyLAPEVLE), Tyr326 (EVLEDNDyGRAVDWW).
  Evidence (PMID 15994200; Homo sapiens): These observations suggest that RET/PTC is able to phosphorylate the Y315 residue of PKB, an event that results in maximal activation of PKB for RET/PTC-induced thyroid tumorigenesis.
  Evidence (PMID 20606012; Homo sapiens, breast cancer cell, prostate gland): Here we demonstrate that AKT is a direct substrate of PTK6 and that AKT tyrosine residues 315 and 326 are phosphorylated by PTK6.
- RET (Proto-oncogene tyrosine-protein kinase receptor Ret) up-regulates AKT1 by phosphorylation at Tyr315 (TFCGTPEyLAPEVLE).
  Evidence (PMID 15994200; Homo sapiens, NIH-3T3 cell): The PKB Y315 residue, which is known to be phosphorylated by Src tyrosine kinase, was also a major site of phosphorylation by RET/PTC. RET/PTC-mediated tyrosine phosphorylation results in the activation of PKB kinase activity
- SRC (Proto-oncogene tyrosine-protein kinase Src) up-regulates the activity of AKT1 by phosphorylation at Tyr326 (EVLEDNDyGRAVDWW), Tyr315 (TFCGTPEyLAPEVLE).
  Evidence (PMID 11445557; Chlorocebus aethiops, COS cell): Regulation of Akt/PKB Activation by Tyrosine PhosphorylationAs shown in Fig. 2 d, while mutation of Tyr340 has little effect on either tyrosine phosphorylation or kinase activity of Akt induced by Src527F, substitution of Tyr315 or Tyr326 with a phenylalanine, respectively, dramatically reduces both the tyrosine phosphorylation and kinase activity of Akt. The combination of these two mutations abolishes Src-induced tyrosine phosphorylation of Akt as well as its kinase activity.
  Evidence (PMID 12600984; Homo sapiens, HEK-293 cell): We also showed that phosphorylation of Tyr-315 in Akt induced by Src or EGF is dependent on the integrity of this proline-rich motif. Furthermore, the Akt mutant lacking this proline motif fails to block the transcription activity of Forkhead in 293 cells and poorly stimulates the proliferation of Madin-Darby canine kidney cells. Taken together, our data suggest that the interaction between the SH3 domain of Src family kinases and the proline-rich motif in the C-terminal regulatory region of Akt is required for tyrosine phosphorylation of Akt and its subsequent activation.
- TBK1 (Serine/threonine-protein kinase TBK1) up-regulates AKT1 by phosphorylation at Ser473 (RPHFPQFsYSASGTA).
  Evidence (PMID 21329883; Homo sapiens): Upon mitogen stimulation, triggering of the innate immune response, re-exposure to glucose, or oncogene activation, tbk1 is recruited to the exocyst, where it activates akt. Akt is a direct tbk1 substrate that connects tbk1 to prosurvival signaling.
- TNK2 (Activated CDC42 kinase 1) up-regulates the activity of AKT1 by phosphorylation at Tyr176 (EKATGRYyAMKILKK).
  Evidence (PMID 20333297; Mus musculus): Ack1 (also known as ACK or TNK2), which directly phosphorylates AKT at an evolutionarily conserved tyrosine 176 in the kinase domain. Tyr176-phosphorylated AKT localizes to the plasma membrane and promotes Thr308/Ser473-phosphorylation leading to AKT activation.
- mTORC2 (complex: MTOR, EEF1A1, PRR5, RICTOR, DEPTOR, MLST8) up-regulates the activity of AKT1 by phosphorylation at Ser477 (PQFSYSAsGTA), Ser473 (RPHFPQFsYSASGTA), Thr450 (TAQMITItPPDQDDS), Thr479 (FSYSASGtA).
  Evidence (PMID 24670654; Homo sapiens, MCF-7 cell): Phosphorylation of S477 and T479 at the Akt extreme carboxy terminus by cyclin-dependent kinase 2 (Cdk2)/cyclin A or mTORC2, under distinct physiological conditions, promotes Akt activation through facilitating, or functionally compensating for, S473 phosphorylation
  Evidence (PMID 15718470; Homo sapiens, HT-29 cell, A-549 cell): The rictor-mtor complex directly phosphorylated akt/pkb on ser473 in vitro and facilitated thr308 phosphorylation by pdk1
  Evidence (PMID 18566586; Mus musculus, MEF cell): MTORC2 phosphorylates newly synthesized Akt at the TM (Thr450) site to facilitate carboxyl-terminal folding and to stabilize Akt
  Evidence (PMID 21157483; Homo sapiens): Mammalian TOR complex 1 (mTORC1) and mTORC2 exert their actions by regulating other important kinases, such as S6 kinase (S6K) and Akt.Recent findings have revealed novel important roles for mTORC2 in the phosphorylation of AGC kinase family members. mTORC2 phosphorylates and activates Akt, SGK, and PKC, which regulate cell survival, cell cycle progression and anabolism
  Evidence (PMID 21592956; Homo sapiens, blood platelet): Protein kinase B (PKB, Akt) is a Ser/Thr kinase involved in the regulation of cell survival, proliferation, and metabolism and is activated by dual phosphorylation on Thr(308) in the activation loop and Ser(473) in the hydrophobic motif. It plays a contributory role to platelet function, although little is known about its regulation. In this study, we investigated the role of the mammalian target of rapamycin complex (mTORC)-2 in Akt regulation using the recently identified small molecule ATP competitive mTOR inhibitors PP242 and Torin1.
- PIK3C3 (Phosphatidylinositol 3-kinase catalytic subunit type 3) up-regulates AKT1 by relocalization.
  Evidence (PMID 10698680; Homo sapiens): One of the best characterized targets of pi3k lipid products is the protein kinase akt or protein kinase b (pkb). In quiescent cells, pkb resides in the cytosol in a low-activity conformation. Upon cellular stimulation, pkb is activated through recruitment to cellular membranes by pi3k lipid products and phosphorylation by 3h-phosphoinositide-dependent kinase-1 (pdk1).
- PIP3 (small molecule) up-regulates the activity of AKT1 by relocalization.
  Evidence (PMID 21798082; Homo sapiens): Pip3 acts in turn as a docking site for two kinases, phosphoinositidedependent kinase 1 pdk1) and akt, and the subsequent phosphorylation of akt at serine 308 by pdk1, leading to akt activation.
  Evidence (PMID 23633519; Homo sapiens): Akt is a serine-threonine protein kinase that plays important roles in cell growth, proliferation and apoptosis. It is activated after binding to phosphatidylinositol phosphates pips) with phosphate groups at positions 3,4 and 3,4,5 on the inositol ring.
  Evidence (PMID 23119004; Homo sapiens): Binding of igf to igf-ir activates pi3k to generate pip3 which in turn recruits and activates proteins that contain a pleckstrin homology ph) domain, including akt and pdk1.
- PIAS1 (E3 SUMO-protein ligase PIAS1) up-regulates the activity of AKT1 by sumoylation at Lys276 (NVVYRDLkLENLMLD).
  Evidence (PMID 23884910; Mus musculus, MEF cell): Although multiple sites on Akt could be SUMOylated, K276 was identified as a major SUMO acceptor site. K276R or E278A mutation reduced SUMOylation of Akt but had little effect on its ubiquitination. Strikingly, these mutations also completely abolished Akt kinase activity. In support of these results, we found that expression of PIAS1 and SUMO1 increased Akt activity, whereas expression of SENP1 reduced Akt1 activity.
- ACVR1 (Activin receptor type-1) down-regulates the activity of AKT1 (indirect).
  Evidence (PMID 18801898; Homo sapiens): Akt/mTOR signaling is a key target that accounts for myostatin function during muscle atrophy, uncovering a novel role for myostatin in protein metabolism and more specifically in the regulation of translation in skeletal muscle.
- ATM (Serine-protein kinase ATM) down-regulates the activity of AKT1 (indirect).
  Evidence (PMID 18534819; Homo sapiens, muscle): The decreased atm expression suggests that atm is involved in the development of insulin resistance through down-regulation of akt activity.
- FHIT (Bis(5'-adenosyl)-triphosphatase) down-regulates AKT1 (indirect).
  Evidence (PMID 16407838; Homo sapiens, lung cancer cell): Fhit inhibited activity of akt, a key effector in the phosphatidylinositol 3-oh kinase (pi3k) pathway;loss of endogenous fhit expression caused increased akt activity in vitro and in vivo, and overexpression of constitutively active akt inhibited fhit-induced apoptosis
- INPPL1 (Phosphatidylinositol 3,4,5-trisphosphate 5-phosphatase 2) down-regulates AKT1 (indirect).
  Evidence (PMID 10942391; Homo sapiens, B-lymphocyte): Taken together, the data presented here demonstrate that ship inhibits akt primarily through regulation of akt membrane localization.
- PTEN (Phosphatidylinositol 3,4,5-trisphosphate 3-phosphatase and dual-specificity protein phosphatase PTEN) down-regulates the activity of AKT1 (indirect).
  Evidence (PMID 20596030; Homo sapiens, leukemia cell): Exposure of eol-1r cells to imatinib failed to dephosphorylate akt, erk and stat5, although pdgfralpha was effectively inactivated. The forced expression of pten negatively regulated these signal pathways and sensitized eol-1r cells to imatinib.
  Evidence (PMID 19903340; Homo sapiens, DU-145 cell): PTEN-mediated suppression of the PI3K/AKT pathway is well established, accumulating evidence suggests that nuclear PTEN also plays a critical role in tumor suppression
- PTPN2 (Tyrosine-protein phosphatase non-receptor type 2) down-regulates AKT1 (indirect).
  Evidence (PMID 12612081; Homo sapiens): We found that insulin-induced ir tyrosine phosphorylation and pkb/akt sig- naling were enhanced in tcptp- cells and suppressed upon tcptp reconstitution, providing persuasive evidence that tcptp can regulate ir activation and signaling.
- PPP2R2A (Serine/threonine-protein phosphatase 2A 55 kDa regulatory subunit B alpha isoform) down-regulates the activity of AKT1 by binding.
  Evidence (PMID 18042541; Mus musculus): Regulation of phosphorylation of Thr-308 of Akt, cell proliferation, and survival by the B55alpha regulatory subunit targeting of the protein phosphatase 2A holoenzyme to Akt. Phosphorylation of Akt at regulatory residues Thr-308 and Ser-473 leads to its full activation. The protein phosphatase 2A (PP2A) has long been known to negatively regulate Akt activity. The PP2A holoenzyme consists of the structural  Here we report the identification of the specific B regulatory subunit that targets the PP2A holoenzyme to Akt. We found endogenous association of PP2A AB55C holoenzymes with Akt by co-immunoprecipitation analyses in pro-lymphoid FL5.12 cells.subunit (A), catalytic subunit (C), and a variable regulatory subunit (B).
- THEM4 (Acyl-coenzyme A thioesterase THEM4) down-regulates AKT1 by binding.
  Evidence (PMID 11598301; Homo sapiens): Here, we describe a protein partner for pkbalpha termed ctmp, or carboxyl-terminal modulator protein, that binds specifically to the carboxyl-terminal regulatory domain of pkbalpha at the plasma membrane. Binding of ctmp reduces the activity of pkbalpha by inhibiting phosphorylation on serine 473 and threonine 308.
- TRIB3 (Tribbles homolog 3) down-regulates the activity of AKT1 by binding.
  Evidence (PMID 12791994; Homo sapiens, HEK-293 cell, liver): TRB3 expression is induced in liver under fasting conditions, and TRB3 disrupts insulin signaling by binding directly to Akt and blocking activation of the kinase.
- (2s)-1-{[5-(3-Methyl-1h-Indazol-5-Yl)pyridin-3-Yl]oxy}-3-Phenylpropan-2-Amine (chemical) down-regulates the activity of AKT1 by chemical inhibition.
  Evidence (PMID 22037378; in vitro): Our data set represents the most detailed comprehensive assessment of the reactivity of known and clinical kinase inhibitors across the kinome published to date.   The data also show that for at least 15 of the 27 kinases that are the primary, intended targets for the compounds tested and that are represented in the assay panel, selective inhibitors, as assessed by both absolute selectivity across the kinome and selectivity relative to the primary target, are among the 72 tested here.
- 3-[1-[[4-(7-phenyl-3H-imidazo[4,5-g]quinoxalin-6-yl)phenyl]methyl]-4-piperidinyl]-1H-benzimidazol-2-one (chemical) down-regulates the activity of AKT1 by chemical inhibition.
  Evidence (PMID 25336630; Homo sapiens, T-lymphocyte): stimulations were performed in the presence or absence of Akt inhibitor VIII, which selectively inhibits Akt1/Akt2 activity.
  Evidence (PMID 25309440): Different agents were used to inhibit either the PI3K/Akt or MEK/ERK pathways. The PI3K inhibitor, LY294002, and the Akt inhibitor, Akt inhibitor VIII, were used to inhibit the PI3K/Akt pathway.
- GSK690693 (chemical) down-regulates AKT1 by chemical inhibition.
  Evidence (Other; Homo sapiens; Selleck)
- GSK690693 (chemical) down-regulates the activity of AKT1 by chemical inhibition.
  Evidence (PMID 22037378; in vitro): Our data set represents the most detailed comprehensive assessment of the reactivity of known and clinical kinase inhibitors across the kinome published to date.   The data also show that for at least 15 of the 27 kinases that are the primary, intended targets for the compounds tested and that are represented in the assay panel, selective inhibitors, as assessed by both absolute selectivity across the kinome and selectivity relative to the primary target, are among the 72 tested here.
- MK-2206 (chemical) down-regulates AKT1 by chemical inhibition.
  Evidence (PMID 21841310; Homo sapiens, skin cancer cell): Treatment with the pi3k inhibitor ly294002 or the akt inhibitor mk2206 diminished s473 phosphorylation.
- PF-04691502 (chemical) down-regulates AKT1 by chemical inhibition.
  Evidence (Other; Homo sapiens; Selleck;inhibitor of phosphorylation of AktT308 and AktS473)
- perifosine (chemical) down-regulates AKT1 by chemical inhibition.
  Evidence (PMID 14617782; Homo sapiens, prostate gland cancer cell; Perifosine causes decrease in Akt Ser473 and Thr308 phosphorylation): Perifosine is an alkylphospholipid that targets the pleckstrin homology domain of akt and blocks its membrane translocation, hence preventing akt phosphorylation and activation
  Evidence (PMID 22090271; Homo sapiens; Perifosine causes decrease in Akt Ser473 and Thr308 phosphorylation): Perifosine is an alkylphospholipid that targets the pleckstrin homology domain of akt and blocks its membrane translocation, hence preventing akt phosphorylation and activation
- CASP3 (Caspase-3) down-regulates the activity of AKT1 by cleavage.
  Evidence (PMID 10579725; in vitro): P53 can inhibit the survival function of integrins by inducing the caspase-dependent cleavage and inactivation of the serine/threonine kinase akt/pkb;the involvement of caspase 3 in akt/pkb regulation was indicated by the ability of z-devd-fmk, a caspase 3 inhibitor, to block the alpha6beta4-associated reduction in akt/pkb levels in vivo, and by the ability of recombinant caspase 3 to promote the cleavage of akt/pkb in vitro
- Caspase 3 complex (complex: CASP3) down-regulates the activity of AKT1 by cleavage.
  Evidence (PMID 10579725; in vitro): P53 can inhibit the survival function of integrins by inducing the caspase-dependent cleavage and inactivation of the serine/threonine kinase akt/pkb;the involvement of caspase 3 in akt/pkb regulation was indicated by the ability of z-devd-fmk, a caspase 3 inhibitor, to block the alpha6beta4-associated reduction in akt/pkb levels in vivo, and by the ability of recombinant caspase 3 to promote the cleavage of akt/pkb in vitro
- ACP1 (Low molecular weight phosphotyrosine protein phosphatase) down-regulates the activity of AKT1 by dephosphorylation at Ser473 (RPHFPQFsYSASGTA).
  Evidence (PMID 17353188; Mus musculus): Reduction in the levels of both LMW-PTP isoforms in vitro and in vivo increased tyrosine phosphorylation of IR and AktSer473 and increased IRS-1- and IRS-2-associated PI3-K activities in both liver and fat. Activated PI3-K stimulates Akt (or protein kinase B) that in turn phosphorylates and inactivates glycogen synthase kinase-3
- INPP4B (Inositol polyphosphate 4-phosphatase type II) down-regulates the activity of AKT1 by dephosphorylation.
  Evidence (PMID 24070612; Homo sapiens): Further, we show that INPP4B but not PTEN is able to reduce tyrosine phosphorylation of Akt1 and both the lipid and PTP activity of INPP4B likely contribute to the reduction of Akt1 phosphorylation. Further, we show that INPP4B but not PTEN is able to reduce tyrosine phosphorylation of Akt1 and both the lipid and protein tyrosine phosphatase activity of INPP4B likely contribute to the reduction of Akt1 phosphorylation.
- PHLPP1 (PH domain leucine-rich repeat-containing protein phosphatase 1) down-regulates the activity of AKT1 by dephosphorylation at Ser473 (RPHFPQFsYSASGTA).
  Evidence (PMID 19261608; Homo sapiens, chronic myeloid leukemia cell): The Abl kinase inhibitors and depletion of Bcr-Abl induced the expression of PHLPP1 and PHLPP2, which dephosphorylated Ser-473 on Akt1, -2, and -3, resulting in inhibited proliferation of CML cells. Thus, Bcr-Abl represses the expression of PHLPP1 and PHLPP2 and continuously activates Akt1, -2, and -3 via phosphorylation on Ser-473, resulting in the proliferation of CML cells.
- PHLPP1 (PH domain leucine-rich repeat-containing protein phosphatase 1) down-regulates AKT1 by dephosphorylation at Ser473 (RPHFPQFsYSASGTA).
  Evidence (PMID 15808505; Homo sapiens, glioblastoma cell): Here, we identify a protein_ phosphatase, ph domain leucine-rich repeat protein_ phosphatase_ (phlpp), that specifically_ dephosphorylates_ the hydrophobic motif of_ akt_ (ser473 in akt1), triggering_ apoptosis_ and suppressing_ tumor_ growth.
- PHLPP2 (PH domain leucine-rich repeat-containing protein phosphatase 2) down-regulates the activity of AKT1 by dephosphorylation at Ser473 (RPHFPQFsYSASGTA).
  Evidence (PMID 19261608; Homo sapiens, chronic myeloid leukemia cell): The Abl kinase inhibitors and depletion of Bcr-Abl induced the expression of PHLPP1 and PHLPP2, which dephosphorylated Ser-473 on Akt1, -2, and -3, resulting in inhibited proliferation of CML cells. Thus, Bcr-Abl represses the expression of PHLPP1 and PHLPP2 and continuously activates Akt1, -2, and -3 via phosphorylation on Ser-473, resulting in the proliferation of CML cells.
- PHLPP2 (PH domain leucine-rich repeat-containing protein phosphatase 2) down-regulates AKT1 by dephosphorylation at Ser473 (RPHFPQFsYSASGTA).
  Evidence (PMID 15808505; Homo sapiens, glioblastoma cell): Here, we identify a protein phosphatase, ph domain leucine-rich repeat protein phosphatase (phlpp), that specifically dephosphorylates the hydrophobic motif of akt (ser473 in akt1), triggering apoptosis and suppressing tumor growth.[...] These data are consistent with phlpp terminating akt signaling by directly dephosphorylating and inactivating akt.
- PP1 (protein family: PPP1CC, PPP1CA, PPP1CB) down-regulates the activity of AKT1 by dephosphorylation at Ser473 (RPHFPQFsYSASGTA).
  Evidence (PMID 14633703; Homo sapiens, SK-BR-3 cell): Here, we identify PP1 as a serine/threonine phosphatase that associates with and dephosphorylates AKT in breast cancer cells The heat shock protein 90 inhibitor geldanamycin and the ErbB inhibitor ZD1839 promote rapid PP1 phosphatase-dependent inactivation of AKT in ErbB2 overexpressing breast cancer cells
- PP2CA_R1A_R2A (complex: PPP2R1A, PPP2R2A, PPP2CA) down-regulates the activity of AKT1 by dephosphorylation at Thr308 (KDGATMKtFCGTPEY).
  Evidence (PMID 18042541; Mus musculus, NIH-3T3 cell): Regulation of phosphorylation of Thr-308 of Akt, cell proliferation, and survival by the B55alpha regulatory subunit targeting of the protein phosphatase 2A holoenzyme to Akt. Phosphorylation of Akt at regulatory residues Thr-308 and Ser-473 leads to its full activation. The protein phosphatase 2A (PP2A) has long been known to negatively regulate Akt activity. The PP2A holoenzyme consists of the structural subunit (A), catalytic subunit (C), and a variable regulatory subunit (B).
- PPP1CA (Serine/threonine-protein phosphatase PP1-alpha catalytic subunit) down-regulates AKT1 by dephosphorylation at Thr450 (TAQMITItPPDQDDS).
  Evidence (PMID 20186153; Homo sapiens): Several stps have been reported to negatively regulate akt pathway. It has been shown that pp1 dephosphorylates akt and regulates cell survival.
- PPP1CA (Serine/threonine-protein phosphatase PP1-alpha catalytic subunit) down-regulates the activity of AKT1 by dephosphorylation at Ser473 (RPHFPQFsYSASGTA).
  Evidence (PMID 14633703; Homo sapiens, SK-BR-3 cell): Here, we identify PP1 as a serine/threonine phosphatase that associates with and dephosphorylates AKT in breast cancer cells The heat shock protein 90 inhibitor geldanamycin and the ErbB inhibitor ZD1839 promote rapid PP1 phosphatase-dependent inactivation of AKT in ErbB2 overexpressing breast cancer cells
- PPP1CB (Serine/threonine-protein phosphatase PP1-beta catalytic subunit) down-regulates AKT1 by dephosphorylation at Thr450 (TAQMITItPPDQDDS).
  Evidence (PMID 20186153; Homo sapiens): Akt activation is achieved through a series of phosphorylation steps, the first being akt phosphorylation at thr-450 by jnk kinases. Pp-1 acts as a major phosphatase to dephosphorylate akt at thr-450 and thus modulate its functions.
- PPP1CB (Serine/threonine-protein phosphatase PP1-beta catalytic subunit) down-regulates the activity of AKT1 by dephosphorylation at Ser473 (RPHFPQFsYSASGTA).
  Evidence (PMID 14633703; Homo sapiens): Here, we identify PP1 as a serine/threonine phosphatase that associates with and dephosphorylates AKT in breast cancer cells The heat shock protein 90 inhibitor geldanamycin and the ErbB inhibitor ZD1839 promote rapid PP1 phosphatase-dependent inactivation of AKT in ErbB2 overexpressing breast cancer cells
- PPP1CC (Serine/threonine-protein phosphatase PP1-gamma catalytic subunit) down-regulates the activity of AKT1 by dephosphorylation at Ser473 (RPHFPQFsYSASGTA).
  Evidence (PMID 14633703; Homo sapiens, SK-BR-3 cell): Here, we identify PP1 as a serine/threonine phosphatase that associates with and dephosphorylates AKT in breast cancer cells The heat shock protein 90 inhibitor geldanamycin and the ErbB inhibitor ZD1839 promote rapid PP1 phosphatase-dependent inactivation of AKT in ErbB2 overexpressing breast cancer cells
- PPP2CA (Serine/threonine-protein phosphatase 2A catalytic subunit alpha isoform) down-regulates the activity of AKT1 by dephosphorylation at Ser473 (RPHFPQFsYSASGTA), Thr308 (KDGATMKtFCGTPEY).
  Evidence (PMID 18160256; Homo sapiens): Overexpression of BTBD10 increased phosphorylation levels of Akts at both Thr(308) and Ser(473) while the reduction of the endogenous BTBD10 level resulted in a decrease in the phosphorylation levels of Akts. In vitro analysis indicated that BTBD10 bound to protein phosphatase 2A (PP2A) and inhibited dephosphorylation of Akts by PP2A.
  Evidence (PMID 15367694; Mus musculus, NIH-3T3 cell): Protein phosphatase 2A negatively regulates insulin's metabolic signaling pathway by inhibiting Akt (protein kinase B) activity in 3T3-L1 adipocytes
- PPP2CA (Serine/threonine-protein phosphatase 2A catalytic subunit alpha isoform) down-regulates AKT1 by dephosphorylation at Thr450 (TAQMITItPPDQDDS).
  Evidence (PMID 11839802; Homo sapiens): Integrin alpha 2 beta 1 promotes activation of protein phosphatase 2a and dephosphorylation of akt and glycogen synthase kinase 3 beta
- PPP2CB (Serine/threonine-protein phosphatase 2A catalytic subunit beta isoform) down-regulates AKT1 by dephosphorylation.
  Evidence (PMID 8650155; Homo sapiens): These results confirm that the activity changes observed are achieved by a reversible phosphorylation mechanism, and also argue that pp2a may negatively regulate rac-pk activity in vivo. Dephosphorylation of the activated rac-pk in itro by pp2ac resulted in an 87% reduction of kinase activity
- PPP2R5B (Serine/threonine-protein phosphatase 2A 56 kDa regulatory subunit beta isoform) down-regulates AKT1 by dephosphorylation at Thr308 (KDGATMKtFCGTPEY).
  Evidence (PMID 16495456; Homo sapiens): Activation of pp2a is the intermediate step between the abeta-ceramide cascade and the subsequent inactivation of akt.
- PTPA (Serine/threonine-protein phosphatase 2A activator) down-regulates AKT1 by dephosphorylation at Ser473 (RPHFPQFsYSASGTA).
  Evidence (PMID 21159657; Homo sapiens): Consistent with previous reports (2830), we found that expression of sv40st, suppression of either pp2a c or b resulted in elevated levels of akt phosphorylation (ser473)
- PTPN1 (Tyrosine-protein phosphatase non-receptor type 1) down-regulates AKT1 by dephosphorylation.
  Evidence (PMID 15632081; Homo sapiens): Whereas insulin-induced phosphatidylinositol 3-kinase/akt signaling was prolonged in both tcptp-/- and ptp1b-/- immortalized mouse embryo fibroblasts (mefs), mitogen-activated protein kinase erk1/2 signaling was elevated only in ptp1b- mefs
- PTPRF (Receptor-type tyrosine-protein phosphatase F) down-regulates AKT1 by dephosphorylation at Ser473 (RPHFPQFsYSASGTA).
  Evidence (PMID 15896785; Homo sapiens; 10226025:Protein kinase B (PKB) is activated by phosphorylation of Thr308 and of Ser473.): Knock-down of lar by the l3 sirna probe markedly inhibited the insulin-stimulated increase in the phosphorylation of protein kinase b (pkb, also called akt) on serine 473 by >90%
- SENP1 (Sentrin-specific protease 1) destabilizes AKT1 by desumoylation at Lys276 (NVVYRDLkLENLMLD).
  Evidence (PMID 23884910; Mus musculus, MEF cell): Although multiple sites on Akt could be SUMOylated, K276 was identified as a major SUMO acceptor site. K276R or E278A mutation reduced SUMOylation of Akt but had little effect on its ubiquitination. Strikingly, these mutations also completely abolished Akt kinase activity. In support of these results, we found that expression of PIAS1 and SUMO1 increased Akt activity, whereas expression of SENP1 reduced Akt1 activity.
- GSK3A (Glycogen synthase kinase-3 alpha) down-regulates the activity of AKT1 by phosphorylation at Thr312 (TMKTFCGtPEYLAPE).
  Evidence (PMID 23142783; Mus musculus, Th17 cell): GSK3_ negatively regulates AKT activation by phosphorylating AKT at T312 in the substrate binding site, which inhibited IL-1-induced AKT activation and function.
- TRIM13 (E3 ubiquitin-protein ligase TRIM13) destabilizes AKT1 by polyubiquitination.
  Evidence (PMID 21333377; Homo sapiens, HEK-293 cell): Here, we demonstrate that overexpression of RFP2 in cells induced apoptosis through proteasomal degradation of MDM2 and AKT. We observed that RFP2 formed a complex with MDM2, a negative regulator of the p53 tumor suppressor, and AKT, a regulator of apoptosis inhibition at the cellular level. Additionally, we found that the interaction of RFP2 with MDM2 and AKT resulted in ubiquitination and proteasomal degradation of MDM2 and AKT in vivo and in vitro.
- hsa-miR-374b-5p (microRNA) represses the expression of AKT1 by post transcriptional regulation.
  Evidence (PMID 26100275; Homo sapiens, SUP-T1 cell): These data suggest that miR-374b may negatively regulate the expression of Wnt16 and AKT1 by directly targeting the 3'-UTR of their mRNA.
- POU5F1 (POU domain, class 5, transcription factor 1) represses the expression of AKT1 by transcriptional regulation.
  Evidence (PMID 23041284; Homo sapiens, NCCIT cell): Furthermore, in ECCs, unphosphorylated Oct4 bound to the AKT1 promoter and repressed its transcription.
- BRCA1 (Breast cancer type 1 susceptibility protein) destabilizes AKT1 by ubiquitination.
  Evidence (PMID 19074868; Mus musculus, MEF cell): The BRCA1-BRCT domains bind to phosphorylated AKT (pAKT) and lead to its ubiquitination toward protein degradation
- MUL1 (Mitochondrial ubiquitin ligase activator of NFKB 1) destabilizes AKT1 by ubiquitination at Lys284 (LENLMLDkDGHIKIT).
  Evidence (PMID 22410793; Homo sapiens, HEK-293 cell): The results of the functional studies suggest that the degradation of Akt by MULAN suppresses cell proliferation and viability.
- TTC3 (E3 ubiquitin-protein ligase TTC3) destabilizes AKT1 by ubiquitination.
  Evidence (PMID 20059950; Mus musculus, NIH-3T3 cell): TTC3 is an Akt-specific E3 ligase that binds to phosphorylated Akt and facilitates its ubiquitination and degradation within the nucleus